Citrate cycle (TCA cycle) in Clostridioides difficile 630
Subsystem of iCN900, a genome-scale metabolic model of Clostridioides difficile 630. It holds 10 reactions and 9 genes.

- ATP + Bicarbonate + Pyruvate => ADP + H+ + Oxaloacetate + Phosphate in the cytosol. Pyruvate carboxylase (EC 6.4.1.1), encoded by pycA. Rhea 20847, 20844; KEGG R00344; MetaNetX MNXR102391.
- Acetyl-CoA + H2O + Oxaloacetate => Citrate + Coenzyme A + H+ in the cytosol. Citrate synthase (EC 2.3.3.16, 2.3.3.1, 2.3.3.3), no gene assigned. Rhea 16847, 16846; KEGG R00351; MetaNetX MNXR96920.
- Citrate <=> Cis-Aconitate + H2O in the cytosol. Aconitase (half-reaction A, Citrate hydro-lyase) (EC 4.2.1.3), encoded by acnB. Rhea 10230, 10229; KEGG R01325; MetaNetX MNXR95386.
- Cis-Aconitate + H2O <=> Isocitrate in the cytosol. Aconitase (half-reaction B, Isocitrate hydro-lyase) (EC 4.2.1.3), encoded by acnB. Rhea 22145, 22144; KEGG R01900; MetaNetX MNXR95387.
- Isocitrate + Nicotinamide adenine dinucleotide phosphate => 2-Oxoglutarate + CO2 + Nicotinamide adenine dinucleotide phosphate - reduced in the cytosol. Isocitrate dehydrogenase (NADP) (EC 1.1.1.42), encoded by icd. Rhea 19629, 19630; KEGG R00267; MetaNetX MNXR100781.
- 2-Oxoglutarate + Coenzyme A + Nicotinamide adenine dinucleotide => CO2 + Nicotinamide adenine dinucleotide - reduced + Succinyl-CoA in the cytosol. 2-Oxogluterate dehydrogenase (EC 1.2.1.52, 2.3.1.61, 1.8.1.4, 1.2.4.2), encoded by CD630_07230 and acoL. Rhea 27789, 27788; KEGG R08549; MetaNetX MNXR95655.
- Isocitrate + Nicotinamide adenine dinucleotide => 2-Oxoglutarate + CO2 + Nicotinamide adenine dinucleotide - reduced in the cytosol. Isocitrate dehydrogenase (NAD) (EC 1.1.1.286, 1.1.1.41), encoded by icd. KEGG R00709; MetaNetX MNXR100782.
- ATP + Coenzyme A + Succinate => ADP + Phosphate + Succinyl-CoA in the cytosol. Succinyl-CoA synthetase (ADP-forming) (EC 6.2.1.5), encoded by cat1. Rhea 17664, 17663; KEGG R00405; MetaNetX MNXR104635.
- Fumarate + H2O => L-Malate in the cytosol. Fumarase (EC 4.2.1.2), encoded by fumA and fumB. Rhea 12463, 12461; KEGG R01082; MetaNetX MNXR99705.
- L-Malate + Nicotinamide adenine dinucleotide => H+ + Nicotinamide adenine dinucleotide - reduced + Oxaloacetate in the cytosol. Malate dehydrogenase (EC 1.1.1.37, 1.1.1.299), encoded by ldh. Rhea 21432, 21433; KEGG R00342; MetaNetX MNXR101439.

Genes: icd, CD630_07230, acoL, pycA, acnB, cat1, fumA, fumB, ldh